MNXR204139: reaction in the MetaNetX namespace

Reaction: dGTP (MNXM344) + AMP (MNXM728294) = ADP (MNXM40333) + dGDP (MNXM436)
Mass and charge balanced.
Compounds:
- dGTP (MNXM344; chebi:61429), C10H12N5O13P3, charge -4, SMILES NC1=NC2=C(N=CN2[C@H]2C[C@H](O)[C@@H](COP(=O)([O-])OP(=O)([O-])OP(=O)([O-])[O-])O2)C(=O)N1
- AMP (MNXM728294; chebi:456215), C10H12N5O7P, charge -2, SMILES NC1=NC=NC2=C1N=CN2[C@@H]1O[C@H](COP(=O)([O-])[O-])[C@@H](O)[C@H]1O
- ADP (MNXM40333; chebi:456216), C10H12N5O10P2, charge -3, SMILES NC1=NC=NC2=C1N=CN2[C@@H]1O[C@H](COP(=O)([O-])OP(=O)([O-])[O-])[C@@H](O)[C@H]1O
- dGDP (MNXM436; chebi:58595), C10H12N5O10P2, charge -3, SMILES NC1=NC2=C(N=CN2[C@H]2C[C@H](O)[C@@H](COP(=O)([O-])OP(=O)([O-])[O-])O2)C(=O)N1

The same reaction in each source database:
- VMH ADK9: AMP + dGTP => ADP + dGDP
